# TPP regulon

Organism: Pseudomonas putida KT2440
Source: RegPrecise 3
Regulator type: RNA regulatory element
Size: 4 genes in 2 operons
Method: comparative genomics reconstruction; positions are relative to the first gene's start codon

Regulated operons:
- thiC-PP4921. Element: CATGTTCTTGTCGGG... at -262 (score 79.8). Genes: thiC (PP4922): Thiamin biosynthesis protein ThiC; PP4921: Predicted hydroxymethylpyrimidine transporter CytX.
- tenA-PP3186. Element: GCGCCACCAAGGGGA... at -192 (score 69.1). Genes: tenA (PP3185): Thiaminase II (EC 3.5.99.2); PP3186: Thiaminase II (EC 3.5.99.2).

Biological process: Thiamine biosynthesis
Effector: Thiamine pyrophosphate
Regulator family: RF00059
Regulog: TPP - Pseudomonadaceae
